Candidate Homo sapiens genes, from OCR of the figure and alias matching: CD40, RHOA, ICAM1, VCAM1, MICA, MICB, ADAM17

Caption: a Platelets protect CTCs within circulation. The platelet coat around CTCs physically shields them from NK cell attack. Moreover, platelets can transfer their MHC I molecules onto the membranes of CTCs. This allows CTCs to downregulate expression of their own MHC I molecules, evading T cell recognition without eliciting attack from NK cells through "missing self" recognition. Platelets can also impair NK cell recognition of CTCs via activation of NKG2D receptors. Platelets also promote association with NET to assist CTC distribution and adhesion. Through inducing the RhoA/YAP pathway, platelets promotes CTCs' resistance to apoptosis. b Through CD40/CD154 interaction or release of microparticles, platelets prime endothelid cells for attachment. Platelets promote capture of CTCs by the endothelium and reduce rolling rate. Mediated by integrins platelets-CTC complex adhere to the endothelium. ATP-released platelets interact P2Y2 receptor endothelid cells ceasing opening endothelid bar.
Paper: The critical role of platelet in cancer progression and metastasis. Lin Zhou, et al. Eur J Med Res. 2023;28:385. PMC10537080, F2
Pathway figure: Critical role of platelet in cancer progression and metastasis
